Organism: Escherichia coli str. K-12 substr. MG1655
Source: Abasy Atlas
Method: natural decomposition of the regulatory network into locally independent modules

Genes:
- exuR: ExuR DNA-binding transcriptional repressor
- lgoR: predicted DNA-binding transcriptional regulator
- uxaA: D-altronate dehydratase
- uxaB: altronate oxidoreductase
- uxaC: D-glucuronate isomerase/D-galacturonate isomerase
- uxuR: UxuR DNA-binding transcriptional repressor

Regulatory module: Module M56.8: D-galacturonate catabolic process
Enriched processes: D-galacturonate catabolic process (GO:0019698, q = 6.6e-07); D-glucuronate catabolic process (GO:0042840, q = 4.4e-02)
